Elfn1, Grm6, Trpm1 mouse PMID:36179691
Organism: Mus musculus
Type: Gene Ontology causal activity model

Activities:
1. activity of Elfn1 [mutant phenotype: PMID 36179691]
   occurs in: retinal rod cell [PMID 36179691]
   is causally upstream of or within synaptic signaling [mutant phenotype: PMID 36179691]

2. activity of Elfn1 [mutant phenotype: PMID 36179691]
   is causally upstream of or within visual perception [mutant phenotype: PMID 36179691]

3. activity of Elfn1 [direct assay: PMID 36179691]
   occurs in: axon terminus [PMID 36179691]

4. activity of Elfn1 [mutant phenotype: PMID 36179691]
   is causally upstream of or within synapse assembly [mutant phenotype: PMID 36179691]

5. activity of Grm6 [mutant phenotype: PMID 36179691]
   is causally upstream of or within synapse assembly [mutant phenotype: PMID 36179691]

6. activity of Elfn1 [direct assay: PMID 36179691]
   occurs in: synapse [PMID 36179691]

7. activity of Grm6 [mutant phenotype: PMID 36179691]
   is causally upstream of or within gene expression [mutant phenotype: PMID 36179691]

8. monoatomic ion channel activity, enabled by Trpm1 [mutant phenotype: PMID 36179691]

Gene products: Elfn1, Grm6, Trpm1